# Vibrio phage putative exodeoxyribonuclease
KEGG ortholog K27406

[Functional classification]
- KEGG Orthology (KO) > Not Included in Pathway or Brite > Unclassified: genetic information processing > Viral proteins
